4-Hydroxybenzyl cyanide (cpd02362) in ModelSEED biochemistry

formula C8H7NO, charge 0, mass 133.0; SMILES N#CCc1ccc(O)cc1; InChIKey AYKYOOPFBCOXSL-UHFFFAOYSA-N

Synonyms: (4-hydroxyphenyl)acetonitrile; 4-Hydroxybenzeneacetonitrile; 4-Hydroxybenzylcyanide; 4-Hydroxyphenylacetonitrile; 4-hydroxyphenylacetic acid nitrile; 4-hydroxyphenylacetonitrile

KEGG C03766; MetaCyc CPD-1074; ChEBI 16667

Formed in:
- (Z)-4-Hydroxyphenylacetaldehyde-oxime => H2O + 4-Hydroxybenzyl cyanide (rxn22651)
Consumed in:
- NADPH + O2 + H+ + 4-Hydroxybenzyl cyanide => H2O + NADP + 4-Hydroxymandelonitrile (rxn01954, EC 1.14.13.42)
- NADPH + O2 + H+ + 4-Hydroxybenzyl cyanide => H2O + NADP + (S)-4-Hydroxymandelonitrile (rxn17081)
- O2 + 4-Hydroxybenzyl cyanide + Reduced flavin <=> H2O + H+ + Flavin + (R)-4-hydroxymandelonitrile (rxn42412)
- O2 + 4-Hydroxybenzyl cyanide + Reduced flavin <=> H2O + H+ + (S)-4-Hydroxymandelonitrile + Flavin (rxn43817)
- O2 + 4-Hydroxybenzyl cyanide + reduced [NADPH--hemoprotein reductase] <=> H2O + H+ + (S)-4-Hydroxymandelonitrile + oxidized [NADPH--hemoprotein reductase] (rxn53007)